ASIC2 (Homo sapiens): relations recorded in HumanCyc
Pathway Commons derived these pairs by rule from the database's reactions. Any PMIDs belong to those reactions, and may not test the pair.

ASIC2 controls transport of the chemical Cys-Gln-Asn; ammonium; cadmium(2+); calcium(2+); chromium(3+); cobalt(2+); copper(2+); hydron; iron(2+); iron(3+); lithium(1+); magnesium(2+); manganese(2+); mercury(2+); nickel(2+); potassium(1+); silver(0); sodium(1+) [PMID 1309946, 1325650, 7720699, 8626462, 8987816, 9037075 and 38 more]; trimethylsulfonium; zinc(2+).